PARP-1 inhibitor DHC-1
Homo sapiens, Comparative Toxicogenomics Database, MeSH C000717808

PARP-1 inhibitor DHC-1 results in decreased expression of protein:
- BCL2, CCNB1, CDK1 (PMID 33271260)

PARP-1 inhibitor DHC-1 results in increased expression of protein:
- H2AX, MKI67 (PMID 33271260)

PARP-1 inhibitor DHC-1 results in increased activity of protein:
- CASP9 (PMID 33271260)

Interactions in context:
- PARP-1 inhibitor DHC-1 results in increased activity of and results in increased cleavage of CASP3 protein (PMID 33271260)
- Oxaliplatin promotes the reaction [PARP-1 inhibitor DHC-1 results in increased expression of H2AX protein] (PMID 33271260)

Effects on cell and tissue processes:
- benzyloxycarbonylvalyl-alanyl-aspartyl fluoromethyl ketone inhibits the reaction [PARP-1 inhibitor DHC-1 results in increased apoptotic process], in Pancreas, Cell Line, Tumor (PMID 33271260)
- PARP-1 inhibitor DHC-1 results in increased apoptotic process, in Pancreas, Cell Line, Tumor (PMID 33271260)
- PARP-1 inhibitor DHC-1 results in decreased cell population proliferation, in Pancreas, Cell Line, Tumor (PMID 33271260)
- PARP-1 inhibitor DHC-1 affects cellular metabolic process, in Pancreas, Cell Line, Tumor (PMID 33271260)
- PARP-1 inhibitor DHC-1 affects cellular metabolic process, in Breast, Cell Line, Tumor (PMID 33271260)
- PARP-1 inhibitor DHC-1 affects cellular metabolic process, in MCF-7 Cells (PMID 33271260)
- PARP-1 inhibitor DHC-1 affects cellular metabolic process, in Ovary, Cell Line, Tumor (PMID 33271260)
- PARP-1 inhibitor DHC-1 affects cellular metabolic process, in Brain, Cell Line, Tumor (PMID 33271260)
- PARP-1 inhibitor DHC-1 affects cellular metabolic process, in A549 Cells (PMID 33271260)
- PARP-1 inhibitor DHC-1 affects cellular metabolic process, in Hep G2 Cells (PMID 33271260)
- PARP-1 inhibitor DHC-1 affects cellular metabolic process, in Caco-2 Cells (PMID 33271260)
- PARP-1 inhibitor DHC-1 affects cellular metabolic process, in Liver, Cell Line, Tumor (PMID 33271260)
- PARP-1 inhibitor DHC-1 affects cellular metabolic process, in Stomach, Cell Line, Tumor (PMID 33271260)
- PARP-1 inhibitor DHC-1 promotes the reaction [Oxaliplatin results in decreased cellular metabolic process], in Pancreas, Cell Line, Tumor (PMID 33271260)
- PARP-1 inhibitor DHC-1 promotes the reaction [Oxaliplatin results in decreased cellular metabolic process], in HT29 Cells (PMID 33271260)
- PARP-1 inhibitor DHC-1 promotes the reaction [Oxaliplatin results in decreased cellular metabolic process], in Colon, Cell Line, Tumor (PMID 33271260)
- PARP-1 inhibitor DHC-1 promotes the reaction [Oxaliplatin results in decreased cellular metabolic process], in Breast, Cell Line, Tumor (PMID 33271260)
- PARP-1 inhibitor DHC-1 promotes the reaction [Oxaliplatin results in decreased cellular metabolic process], in MCF-7 Cells (PMID 33271260)
- PARP-1 inhibitor DHC-1 promotes the reaction [Oxaliplatin results in decreased cellular metabolic process], in Ovary, Cell Line, Tumor (PMID 33271260)
- PARP-1 inhibitor DHC-1 results in decreased cellular metabolic process, in Breast, Cell Line, Tumor (PMID 33271260)
- PARP-1 inhibitor DHC-1 results in decreased cellular metabolic process, in Pancreas, Cell Line, Tumor (PMID 33271260)
- PARP-1 inhibitor DHC-1 results in increased cellular response to DNA damage stimulus, in Pancreas, Cell Line, Tumor (PMID 33271260)
- [PARP-1 inhibitor DHC-1 results in increased cellular response to DNA damage stimulus] which results in increased expression of H2AX protein, in Pancreas, Cell Line, Tumor (PMID 33271260)
- [PARP-1 inhibitor DHC-1 affects mitotic cell cycle process] which results in increased G2/M transition of mitotic cell cycle, in Pancreas, Cell Line, Tumor (PMID 33271260)
- PARP-1 inhibitor DHC-1 affects mitotic cell cycle process, in Pancreas, Cell Line, Tumor (PMID 33271260)
- PARP-1 inhibitor DHC-1 affects regulation of mitochondrial membrane potential, in Pancreas, Cell Line, Tumor, Mitochondria (PMID 33271260)
